Regulon: phoP regulon
Species: Bacillus subtilis 168
Database: SubtiWiki
Description: two-component response regulator (OmpR family)
Regulator gene: two-component response regulator
Locus: BSU_29110

Activated targets (61):
- yurI (BSU_32540), extracellular RNase Bsn
- phoA (BSU_09410), alkaline phosphatase A
Operon yycO-yycP-yycQ
  - yycO (BSU_40280), unknown
  - yycP (BSU_40270), unknown
  - yycQ (BSU_40260), unknown
Operon pstS-pstC-pstA-pstBA-pstBB
  - pstS (BSU_24990), phosphate ABC transporter (binding protein)
  - pstC (BSU_24980), phosphate ABC transporter (permease)
  - pstA (BSU_24970), phosphate ABC transporter (permease)
  - pstBA (BSU_24960), phosphate ABC transporter (ATP-binding protein)
  - pstBB (BSU_24950), phosphate ABC transporter (ATP-binding protein)
- yxiO (BSU_39100), unknown
Operon ykzB-ykoL
  - ykzB (BSU_13320), unknown
  - ykoL (BSU_13330), unknown
Operon glpT-glpQ
  - glpT (BSU_02140), glycerol-3-phosphate permease
  - glpQ (BSU_02130), glycerolphosphate diester phosphodiesterase
- ydjM (BSU_06250), unknown
Operon srfAA-srfAB-comS-srfAC-srfAD
  - srfAA (BSU_03480), surfactin synthetase / competence
  - srfAB (BSU_03490), surfactin synthetase / competence
  - comS (BSU_03500), antiadaptor protein (anti-MecA)
  - srfAC (BSU_03510), surfactin synthetase / competence
  - srfAD (BSU_03520), surfactin synthetase / competence
Operon rapK-phrK
  - rapK (BSU_18910), response regulator aspartate phosphatase
  - phrK (BSU_18920), phosphatase (RapK) regulator
Operon resA-resB-resC-resD-resE
  - resA (BSU_23150), extracytoplasmic thioredoxin
  - resB (BSU_23140), part of the ResB-ResC haem translocase
  - resC (BSU_23130), part of the ResB-ResC haem translocase
  - resD (BSU_23120), two-component response regulator (OmpR family)
  - resE (BSU_23110), two-component sensor kinase
Operon phoP-phoR
  - phoP (BSU_29110), two-component response regulator (OmpR family)
  - phoR (BSU_29100), two-component sensor kinase
- phoS (new_2975948_2976067_c), regulatory RNA
- yjdB (BSU_11990), unknown
- hpf (BSU_35310), ribosome hibernation promoting factor
Operon treP-treA-treR
  - treP (BSU_07800), trehalose-specific PTS permease, EIIBC component
  - treA (BSU_07810), phospho-alpha-glucosidase
  - treR (BSU_07820), transcription repressor (GntR family)
- refZ (BSU_29630), regulator of [a protein]
Operon phoD-tatAD-tatCD
  - phoD (BSU_02620), phosphodiesterase/alkaline phosphatase
  - tatAD (BSU_02630), component of the twin-arginine translocation pathway
  - tatCD (BSU_02640), component of the twin-arginine translocation pathway
- yfkN (BSU_07840), cell wall-anchored 3'5' cyclic dinucleotide 3′ phosphodiesterase, degrades c-di-AMP
Operon phoB-ydhF
  - phoB (BSU_05740), alkaline phosphatase III, heptaprenylglyceryl phosphate processing phosphatase
  - ydhF (BSU_05730), unknown
- vpr (BSU_38090), minor extracellular serine protease
Operon skfA-skfB-skfC-skfE-skfF-skfG-skfH
  - skfA (BSU_01910), spore killing factor
  - skfB (BSU_01920), AdoMet radical sactisynthase
  - skfC (BSU_01935), unknown
  - skfE (BSU_01950), ABC transporter (ATP-binding protein)
  - skfF (BSU_01960), ABC transporter (permease)
  - skfG (BSU_01970), unknown
  - skfH (BSU_01980), unknown
Operon tuaA/2-tuaA/1-tuaB-tuaC-tuaD-tuaE-tuaF-tuaG-tuaH
  - tuaA/2 (BSU_35610), lipid carrier sugar transferase
  - tuaA/1 (BSU_35609), lipid carrier sugar transferase
  - tuaB (BSU_35600), unknown
  - tuaC (BSU_35590), sugar transferase
  - tuaD (BSU_35580), UDP glucose 6-dehydrogenase
  - tuaE (BSU_35570), unknown
  - tuaF (BSU_35560), unknown
  - tuaG (BSU_35550), sugar transferase
  - tuaH (BSU_35540), sugar transferase
Operon ydjM-ydjN
  - ydjN (BSU_06260), unknown

Repressed targets (7):
Operon tagA-tagB
  - tagA (BSU_35750), UDP-N-acetyl-D-mannosamine transferase
  - tagB (BSU_35760), putative CDP-glycerol:glycerol phosphate glycerophosphotransferase
Operon tagD-tagE-tagF-tagG-tagH
  - tagD (BSU_35740), glycerol-3-phosphate cytidylyltransferase
  - tagE (BSU_35730), UDP-glucose:polyglycerol phosphate glucosyltransferase
  - tagF (BSU_35720), CDP-glycerol:polyglycerol phosphate glycero-phosphotransferase
  - tagG (BSU_35710), ABC transporter for teichoic acid translocation (permease)
  - tagH (BSU_35700), ABC transporter for teichoic acid translocation (ATP-binding protein)
